EC 3.4.21.21: coagulation factor VIIa (BRENDA) (part 5 of 5)
Reaction: Selective cleavage of Arg-/-Ile bond in factor X to form factor Xa

Larsen, K.S.; Ostergaard, H.; Olsen, O.H.; Bjelke, J.R.; Ruf, W.; Petersen, L.C. Engineering of substrate selectivity for tissue factor-factor VIIa complex signaling through protease-activated receptor 2 (2010), J. Biol. Chem., 285, 19959-19966.
Organisms: Homo sapiens
Natural substrates and products: factor IX + H2O -> factor IXa + ? (FVIIa catalyzes activation of factor X); Factor X + H2O -> Factor Xa + ? (FVIIa catalyzes activation of factor X); protease-activated receptor 2 + H2O -> ? (protease-activated receptor 2 is cleaved by FVIIa in the binary tissue factor-FVIIa complex)
Variants: D72N (the mutant shows 13% of wild type FVIIa signaling activity towards protease-activated receptor 2); Q143N (the mutant reduces interleukin-8 expression to background levels but maintains essentially normal pro-coagulant activity); Q217E (the mutant shows enhanced protease-activated receptor 2 activation); Q40A (the mutant reduces interleukin-8 expression to background levels but maintains essentially normal pro-coagulant activity); T151A (the mutant shows 13% of wild type FVIIa signaling activity towards protease-activated receptor 2); T151S (the variant activates macromolecular coagulation substrates and supports signaling of the ternary tissue factor-FVIIa-Xa complex normally but is severely impaired in binary tissue factor-FVIIa-protease-activated receptor 2 signaling); T99A (the mutant shows 17% of wild type FVIIa signaling activity towards protease-activated receptor 2); T99Y (the mutation leads to enhanced protease-activated receptor 2 activation (2-3fold above the wild type FVIIa activity))
Names used: factor VIIa; FVIIa

Soeda, T.; Nogami, K.; Matsumoto, T.; Ogiwara, K.; Shima, M. Mechanisms of factor VIIa-catalyzed activation of factor VIII (2010), J. Thromb. Haemost., 8, 2494-2503.
Organisms: Homo sapiens
Natural substrates and products: factor VIII + H2O -> factor VIIIa + ? (FVIII activity increases about 4-fold within 30 s in the presence of FVIIa/tissue factor. The heavy chain of FVIII is proteolyzed at Arg336. Arg740 and Arg372)
Activators (+): tissue factor
Names used: factor VIIa; FVIIa

Hoffman, M.; Volovyk, Z.; Persson, E.; Gabriel, D.A.; Ezban, M.; Monroe, D.M. Platelet binding and activity of a factor VIIa variant with enhanced tissue factor independent activity (2011), J. Thromb. Haemost., 9, 759-766.
Organisms: Homo sapiens
Variants: changes in the protease domain in an analog of FVIIa with increased tissue factor-independent activity, NN1731, enhances platelet binding as well as proteolytic activity (50times)
Names used: factor VIIa; FVIIa

Zhou, H.; Shi, W.; Zhou, B.; Guo, D.; Wang, T. Tissue factor-factor VIIa regulates interleukin-8, tissue factor and caspase-7 expression in SW620 cells through protease-activated receptor-2 activation (2011), Mol. Med. Rep., 3, 269-274.
Organisms: Homo sapiens
Function: physiological function (tissue factor-factor VIIa increases interleukin-8 release, decreases caspase-7 expression, enhances tissue factor expression, and suppresses the phosphorylation of p38MAPK in SW-620 cells through protease-activated receptor-2 activation thereby promoting colon cancer cell proliferation and migration)
Source tissue: SW-620 cell
Names used: factor VIIa; FVIIa

Seested, T.; Nielsen, H.; Christensen, E.; Appa, R. Cellular and intracellular distribution of recombinant activated factor VII in the rat liver (2010), Thromb. Haemost., 103, 860-862.
Organisms: Homo sapiens
Function: physiological function (hepatocytes and Kupffer cells and possibly sinusoidal endothelial cells of the rat liver are shown to be physiologically relevant for the clearance of pharmacological doses of recombinant factor FVIIa in rats)
Names used: factor VIIa; FVIIa; NovoSeven (commercial preparation)

Persson, E.; Olsen, O. Current status on tissue factor activation of factor VIIa (2010), Thromb. Res., 125, S11-S12.
Organisms: Homo sapiens
Activators (+): tissue factor (formation of a complex between factor VIIa and tissue factor is necessary to enhance the procoagulant activity of factor VIIa, not only by providing membrane localization, substrate exosites and positioning the active site at an appropriate distance above the surface but also by allosteric enhancement of the enzymatic activity, and this event signals initiation of blood coagulation)
Variants: M306D (the mutant displays barely any tissue factor-induced enhancement in amidolytic activity or active site inhibitor affinity, no increased burial of the protease domain N-terminus and only partial protection of Asn-322 from deglycosylation)
Names used: factor VIIa; FVIIa

Seested, T.; Appa, R.S.; Christensen, E.I.; Ioannou, Y.A.; Krogh, T.N.; Karpf, D.M.; Nielsen, H.M. In vivo clearance and metabolism of recombinant activated factor VII (rFVIIa) and its complexes with plasma protease inhibitors in the liver (2011), Thromb. Res., 127, 356-362.
Organisms: Homo sapiens
Function: physiological function (following injection in mice, both hepatocytes and Kupffer cells appear to be involved in the hepatic clearance and metabolism of both full-length recombinant factor VIIa and recombinant factor VIIa in complex with at least two plasma protease inhibitors)
Names used: factor VIIa; FVIIa; NovoSeven (commercial preparation)

Maroney, S.A.; Ellery, P.E.; Wood, J.P.; Ferrel, J.P.; Bonesho, C.E.; Mast, A.E. Caveolae optimize tissue factor-Factor VIIa inhibitory activity of cell-surface-associated tissue factor pathway inhibitor (2012), Biochem. J., 443, 259-266.
Organisms: Homo sapiens
Natural substrates and products: Factor X + H2O -> Factor Xa + ?
Activators (+): tissue factor
Inhibitors (-): tissue factor pathway inhibitor
Names used: factor VIIa; FVIIa

Andersen, L.M.; Andreasen, P.A.; Svendsen, I.; Keemink, J.; ?stergaard, H.; Persson, E. Antibody-induced enhancement of factor VIIa activity through distinct allosteric pathways (2012), J. Biol. Chem., 287, 8994-9001.
Organisms: Homo sapiens
Natural substrates and products: Factor X + H2O -> Factor Xa + ?
Substrates and products: S-2288 + H2O -> ?
Activators (+): the relative catalytic efficiency is increased 170 and 150fold in the presence of saturating amounts of monoclonal antibodies F36 and F37, respectively; tissue factor (in the absence of its cofactor tissue factor, coagulation factor VIIa predominantly exists in a zymogen-like, catalytically incompetent state)
Inhibitors (-): 4-aminobenzamidine; D-Phe-Phe-Arg chloromethyl ketone
Ki: 3.2 mM for 4-aminobenzamidine (in 50 mM HEPES, pH 7.4, with 0.1 M NaCl, 5 mM CaCl2, 0.1% (w/v) bovine serum albumin, and 0.01% Tween 80, at 25°C)
KM: 0.0054 mM for Factor X (in 50 mM HEPES, pH 7.4, with 0.1 M NaCl, 5 mM CaCl2, 0.1% (w/v) bovine serum albumin, and 0.01% Tween 80, at 25°C); 11.8 mM for S-2288 (in 50 mM HEPES, pH 7.4, with 0.1 M NaCl, 5 mM CaCl2, 0.1% (w/v) bovine serum albumin, and 0.01% Tween 80, at 37°C)
kcat: 0.00001 s-1 for Factor X (in 50 mM HEPES, pH 7.4, with 0.1 M NaCl, 5 mM CaCl2, 0.1% (w/v) bovine serum albumin, and 0.01% Tween 80, at 25°C); 13 s-1 for S-2288 (in 50 mM HEPES, pH 7.4, with 0.1 M NaCl, 5 mM CaCl2, 0.1% (w/v) bovine serum albumin, and 0.01% Tween 80, at 37°C)
Names used: activated coagulation factor VII; factor VIIa; FVIIa

Eriksson, O.; Ramstroem, M.; Hoernaeus, K.; Bergquist, J.; Mokhtari, D.; Siegbahn, A. The Eph tyrosine kinase receptors EphB2 and EphA2 are novel proteolytic substrates of tissue factor/coagulation factor VIIa (2014), J. Biol. Chem., 289, 32379-32391.
Organisms: Homo sapiens
Natural substrates and products: Eph tyrosine kinase receptor EphA2 + H2O -> ? (cleavage site at the Arg159-His160 bond); Eph tyrosine kinase receptor EphB2 + H2O -> ? (cleavage site at the Arg159-His160 bond); protease-activated receptor 2 + H2O -> ?
Activators (+): tissue factor
Function: physiological function (FVIIa causes potentiation of cell repulsion by the Eph tyrosine kinase receptor EphB2 ligand ephrin-B1, demonstrating a proteolytical event to control Eph-mediated cell segregation)
Names used: factor VIIa; FVIIa

Vadivel, K.; Agah, S.; Messer, A.S.; Cascio, D.; Bajaj, M.S.; Krishnaswamy, S.; Esmon, C.T.; Padmanabhan, K.; Bajaj, S.P. Structural and functional studies of gamma-carboxyglutamic acid domains of factor VIIa and activated protein C: role of magnesium at physiological calcium (2013), J. Mol. Biol., 425, 1961-1981.
Organisms: Homo sapiens
Protein: F7 (P08709)
Natural substrates and products: factor IX + H2O -> factor IXa + ?; Factor X + H2O -> Factor Xa + ?
Metals and ions: Mg2+ (Mg2+ potentiates the activation of factor X and factor IX by factor VIIa)
Activators (+): tissue factor
Names used: factor VIIa; FVIIa

Vatsyayan, R.; Kothari, H.; Mackman, N.; Pendurthi, U.R.; Rao, L.V. Inactivation of factor VIIa by antithrombin in vitro, ex vivo and in vivo: role of tissue factor and endothelial cell protein C receptor (2014), PLoS ONE, 9, e103505.
Organisms: Homo sapiens
Natural substrates and products: tissue factor + H2O -> ?
Inhibitors (-): antithrombin (can inhibit factor VIIa effectively only when it is bound to tissue factor)
Names used: factor VIIa; FVIIa

Aberg, M.; Eriksson, O.; Mokhtari, D.; Siegbahn, A. Tissue factor/factor VIIa induces cell survival and gene transcription by transactivation of the insulin-like growth factor 1 receptor (2014), Thromb. Haemost., 111, 748-760.
Organisms: Homo sapiens
Function: physiological function (factor VIIa induces cell survival and gene transcription by transactivation of the insulin-like growth factor 1 receptor. Binding of coagulation factor VIIa to ist receptor tissue factor protects cancer cells from TNF-related apoptosis inducing ligand-induced apoptosis)
Source tissue: MDA-MB-231 cell; PC-3 cell
Names used: factor VIIa; FVIIa

Sheffield, W.P.; Bhakta, V. The M358R variant of alpha1-proteinase inhibitor inhibits coagulation factor VIIa (2016), Biochem. Biophys. Res. Commun., 470, 710-713 .
Organisms: Homo sapiens
Natural substrates and products: Factor X + H2O -> Factor Xa + ?
Substrates and products: S2288 + H2O -> D-Ile-Pro-Arg + 4-nitroaniline
Inhibitors (-): alpha1-proteinase inhibitor variant M358R; antithrombin (requires heparin for maximal activity)
Names used: factor VIIa; FVIIa

Gajsiewicz, J.M.; Nuzzio, K.M.; Rienstra, C.M.; Morrissey, J.H. Tissue factor residues that modulate magnesium-dependent rate enhancements of the tissue factor/factor VIIa complex (2015), Biochemistry, 54, 4665-4671 .
Organisms: Homo sapiens
Natural substrates and products: factor IX + H2O -> factor IXa + ?; Factor X + H2O -> Factor Xa + ?
Substrates and products: Chromozym tissue plasminogen activator + H2O -> ? (i.e. N-methylsulfonyl-D-Phe-Gly-Arg-4-nitranilide acetate)
Metals and ions: Mg2+ alone does not significantly influence the rate of factor X activation by the enzyme. The presence of tissue factor is required for Mg2+ to enhance the rate of factor X activation by the enzyme
Localisation: membrane
Names used: factor VIIa; FVIIa

Sorensen, A.B.; Madsen, J.J.; Frimurer, T.M.; Overgaard, M.T.; Gandhi, P.S.; Persson, E.; Olsen, O.H. Allostery in coagulation factor VIIa revealed by ensemble refinement of crystallographic structures (2019), Biophys. J., 116, 1823-1835 .
Organisms: Homo sapiens
Protein: F7 (P08709)
Natural substrates and products: Factor X + H2O -> Factor Xa + ?
Inhibitors (-): H-D-Phe-Phe-Arg-chloromethylketone
Names used: FVIIa

Eriksson, O.; Thulin, A.; Asplund, A.; Hegde, G.; Navani, S.; Siegbahn, A. Cross-talk between the tissue factor/coagulation factor VIIa complex and the tyrosine kinase receptor EphA2 in cancer (2016), BMC Cancer, 16, 341 .
Organisms: Homo sapiens
Natural substrates and products: Factor X + H2O -> Factor Xa + ?
Function: physiological function (tissue factor/coagulation factor VIIa-EphA2 cross-talk potentiates ligand-dependent EphA2 signaling in human cancers. Tissue factor and EphA2 co-localize constitutively in MDA-MB-231 cells, and addition of enzyme results in cleavage of EphA2 by a protease activated receptor 2-independent mechanism)
Source tissue: MDA-MB-231 cell; U-251MG cell
Names used: FVIIa

Sorensen, A.B.; Madsen, J.J.; Svensson, L.A.; Pedersen, A.A.; Ostergaard, H.; Overgaard, M.T.; Olsen, O.H.; Gandhi, P.S. Molecular basis of enhanced activity in factor VIIa-trypsin variants conveys insights into tissue factor-mediated allosteric regulation of factor VIIa activity (2016), J. Biol. Chem., 291, 4671-4683 .
Organisms: Homo sapiens
Protein: F7 (P08709)
Substrates and products: D-Ile-Pro-Arg-4-nitroanilide + H2O -> D-Ile-Pro-Arg + 4-nitroaniline (S-2288)
Inhibitors (-): 4-aminobenzamidine; D-Phe-Phe-Arg chloromethylketone
Ki: 0.0493 mM for 4-aminobenzamidine (wild type enzyme, in the presence of soluble tissue factor (1-219), at pH 7.4 and 25°C); 1.485 mM for 4-aminobenzamidine (wild type enzyme, in the absence of soluble tissue factor (1-219), at pH 7.4 and 25°C)
KM: 1.2 mM for D-Ile-Pro-Arg-4-nitroanilide (wild type enzyme, in the presence of soluble tissue factor (1-219), at pH 7.4 and 25°C); 8.9 mM for D-Ile-Pro-Arg-4-nitroanilide (wild type enzyme, in the absence of soluble tissue factor (1-219), at pH 7.4 and 25°C)
kcat: 7.7 s-1 for D-Ile-Pro-Arg-4-nitroanilide (wild type enzyme, in the absence of soluble tissue factor (1-219), at pH 7.4 and 25°C); 34.6 s-1 for D-Ile-Pro-Arg-4-nitroanilide (wild type enzyme, in the presence of soluble tissue factor (1-219), at pH 7.4 and 25°C)
kcat/KM: 0.9 mM-1 s-1 for D-Ile-Pro-Arg-4-nitroanilide (wild type enzyme, in the absence of soluble tissue factor (1-219), at pH 7.4 and 25°C); 28 mM-1 s-1 for D-Ile-Pro-Arg-4-nitroanilide (wild type enzyme, in the presence of soluble tissue factor (1-219), at pH 7.4 and 25°C)
Function: physiological function (the complex of coagulation factor VIIa and membrane-bound tissue factor initiates blood coagulation upon vascular injury)
Crystal structure: hanging drop vapor diffusion method, using 0.1 M sodium citrate buffer at pH 5.1, 16.6% PEG 3350, 12.5% (v/v) 1-propanol, or 0.1 M cacodylate buffer at pH 5.6, 12% (w/v) PEG 8000
Purification: ResourceQ column chromatography
Names used: FVIIa

Prasad, R.; Sen, P. Structural modulation of factor VIIa by full-length tissue factor (TF1-263) implication of novel interactions between EGF2 domain and TF (2018), J. Biomol. Struct. Dyn., 36, 621-633 .
Organisms: Homo sapiens
Protein: F7 (P08709)
Natural substrates and products: factor IX + H2O -> factor IXa + ?; Factor X + H2O -> Factor Xa + ?
Metals and ions: Ca2+ (required)
Localisation: membrane
Crystal structure: in complex with tissue factor
Names used: blood coagulation factor VIIa; FVIIa

Priestley, E.S.; Cheney, D.L.; DeLucca, I.; Wei, A.; Luettgen, J.M.; Rendina, A.R.; Wong, P.C.; Wexler, R.R. Structure-based design of macrocyclic coagulation factor VIIa inhibitors (2015), J. Med. Chem., 58, 6225-6236 .
Organisms: Homo sapiens
Inhibitors (-): (2R)-2-[(1-aminoisoquinolin-6-yl)amino]-4,11-diazatricyclo[14.2.2.16,10]henicosa-1(18),6(21),7,9,16,19-hexaene-3,12-dione; (2R)-2-[(1-aminoisoquinolin-6-yl)amino]-7-(propane-2-sulfonyl)-4,11-diazatricyclo[14.2.2.16,10]henicosa-1(18),6(21),7,9,16,19-hexaene-3,12-dione; (2S)-2-[(1-aminoisoquinolin-6-yl)amino]-4,11-diazatricyclo[14.2.2.16,10]henicosa-1(18),6(21),7,9,16,19-hexaene-3,12-dione; (R)-2-(1-aminoisoquinolin-6-ylamino)-7-ethanesulfonyl-20-methyl-4,11-diaza-tricyclo[14.2.2.16,10]henicosa-1(19),6,8,10-(21),16(20),17-hexaene-3,12-dione; (R)-2-(1-aminoisoquinolin-6-ylamino)-7-ethanesulfonyl-4,11-diazatricyclo[14.2.2.16,10]henicosa-1(19),6,8,10(21),16-(20),17-hexaene-3,12-dione; 2-(1-aminoisoquinolin-6-ylamino)-16-oxa-4,11-diazatricyclo-[15.2.2.16,10]docosa-1(20),6,8,10(22),17(21),18-hexaene-3,12-dione trifluoroacetic acid; 2-[(1-aminoisoquinolin-6-yl)amino]-4,11-diazatricyclo[13.2.2.16,10]icosa-1(17),6(20),7,9,15,18-hexaene-3,12-dione; 2-[(1-aminoisoquinolin-6-yl)amino]-4,11-diazatricyclo[14.2.2.16,10]henicosa-1(18),6(21),7,9,16,19-hexaene-3,12-dione; 2-[(1-aminoisoquinolin-6-yl)amino]-4,11-diazatricyclo[15.2.2.16,10]docosa-1(19),6(22),7,9,17,20-hexaene-3,12-dione; 4-((R)-7-ethanesulfonyl-3,12-dioxo-4,11-diaza-tricyclo-[14.2.2.16,10]henicosa-1(19),6,8,10(21),16(20),17-hexaen-2-ylamino)benzamidine trifluoroacetic acid; N-[3-[(2R)-1-[(2R)-2-[(1-aminoisoquinolin-6-yl)amino]-2-phenylacetyl]pyrrolidin-2-yl]-4-(propane-2-sulfonyl)phenyl]acetamide
Ki: 0.0000007 mM for 4-((R)-7-ethanesulfonyl-3,12-dioxo-4,11-diaza-tricyclo-[14.2.2.16,10]henicosa-1(19),6,8,10(21),16(20),17-hexaen-2-ylamino)benzamidine trifluoroacetic acid (pH and temperature not specified in the publication); 0.0000016 mM for (R)-2-(1-aminoisoquinolin-6-ylamino)-7-ethanesulfonyl-20-methyl-4,11-diaza-tricyclo[14.2.2.16,10]henicosa-1(19),6,8,10-(21),16(20),17-hexaene-3,12-dione (pH and temperature not specified in the publication); 0.0000052 mM for (2R)-2-[(1-aminoisoquinolin-6-yl)amino]-7-(propane-2-sulfonyl)-4,11-diazatricyclo[14.2.2.16,10]henicosa-1(18),6(21),7,9,16,19-hexaene-3,12-dione (pH and temperature not specified in the publication); 0.000008 mM for (R)-2-(1-aminoisoquinolin-6-ylamino)-7-ethanesulfonyl-4,11-diazatricyclo[14.2.2.16,10]henicosa-1(19),6,8,10(21),16-(20),17-hexaene-3,12-dione (pH and temperature not specified in the publication); 0.00003 mM for (2R)-2-[(1-aminoisoquinolin-6-yl)amino]-7-(propane-2-sulfonyl)-4,11-diazatricyclo[14.2.2.16,10]henicosa-1(18),6(21),7,9,16,19-hexaene-3,12-dione (pH and temperature not specified in the publication); 0.0004 mM for (2R)-2-[(1-aminoisoquinolin-6-yl)amino]-4,11-diazatricyclo[14.2.2.16,10]henicosa-1(18),6(21),7,9,16,19-hexaene-3,12-dione (pH and temperature not specified in the publication); 0.00092 mM for 2-[(1-aminoisoquinolin-6-yl)amino]-4,11-diazatricyclo[14.2.2.16,10]henicosa-1(18),6(21),7,9,16,19-hexaene-3,12-dione (pH and temperature not specified in the publication); 0.0046 mM for 2-(1-aminoisoquinolin-6-ylamino)-16-oxa-4,11-diazatricyclo-[15.2.2.16,10]docosa-1(20),6,8,10(22),17(21),18-hexaene-3,12-dione trifluoroacetic acid (pH and temperature not specified in the publication); 0.0046 mM for 2-[(1-aminoisoquinolin-6-yl)amino]-4,11-diazatricyclo[13.2.2.16,10]icosa-1(17),6(20),7,9,15,18-hexaene-3,12-dione (pH and temperature not specified in the publication); 0.0061 mM for 2-[(1-aminoisoquinolin-6-yl)amino]-4,11-diazatricyclo[15.2.2.16,10]docosa-1(19),6(22),7,9,17,20-hexaene-3,12-dione (pH and temperature not specified in the publication); 0.01 mM for 2-[(1-aminoisoquinolin-6-yl)amino]-4,11-diazatricyclo[13.2.2.16,10]icosa-1(17),6(20),7,9,15,18-hexaene-3,12-dione (pH and temperature not specified in the publication); 0.018 mM for (2S)-2-[(1-aminoisoquinolin-6-yl)amino]-4,11-diazatricyclo[14.2.2.16,10]henicosa-1(18),6(21),7,9,16,19-hexaene-3,12-dione (Ki above 0.018 mM, pH and temperature not specified in the publication); 0.054 mM for (2S)-2-[(1-aminoisoquinolin-6-yl)amino]-4,11-diazatricyclo[14.2.2.16,10]henicosa-1(18),6(21),7,9,16,19-hexaene-3,12-dione (pH and temperature not specified in the publication)
Names used: FVIIa

Zhang, X.; Glunz, P.W.; Johnson, J.A.; Jiang, W.; Jacutin-Porte, S.; Ladziata, V.; Zou, Y.; Phillips, M.S.; Wurtz, N.R.; Parkhurst, B.; Rendina, A.R.; Harper, T.M.; Cheney, D.L.; Luettgen, J.M.; Wong, P.C.; Seiffert, D.; Wexler, R.R.; Priestley, E.S. Discovery of a highly potent, selective, and orally bioavailable macrocyclic inhibitor of blood coagulation factor VIIa-tissue factor complex (2016), J. Med. Chem., 59, 7125-7137 .
Organisms: Homo sapiens
Substrates and products: D-Ile-Pro-Arg-4-nitroanilide + H2O -> D-Ile-Pro-Arg + 4-nitroaniline
Metals and ions: Ca2+ (5 mM used in assay conditions)
Inhibitors (-): (2R,15R)-2-[(1-amino-4-fluoroisoquinolin-6-yl)amino]-7-(cyclopropanesulfonyl)-4,15,17-trimethyl-13-oxa-4,11-diazatricyclo-[14.2.2.16,10]henicosa-1(18),6,8,10(21),16,19-hexaene-3,12-dione (highly potent, selective inhibitor); (2R,15R)-2-[(1-amino-7-fluoroisoquinolin-6-yl)amino]-7-(cyclopropanesulfonyl)-4,15,17-trimethyl-13-oxa-4,11-diazatricyclo-[14.2.2.16,10]henicosa-1(18),6,8,10(21),16,19-hexaene-3,12-dione; (2R,15R)-2-[(1-amino-8-fluoroisoquinolin-6-yl)amino]-7-(cyclopropanesulfonyl)-4,15,17- trimethyl-13-oxa-4,11-diazatricyclo-[14.2.2.16,10]henicosa-1(18),6,8,10(21),16,19-hexaene-3,12-dione; (2R,15R)-2-[(1-aminoisoquinolin-6-yl)amino]-4,15,17-trimethyl-13-oxa-4,11-diazatricyclo[14.2.2.16,10]henicosa-1(18),6,8,10-(21),16,19-hexaene-3,12-dione; (2R,15R)-2-[(1-aminoisoquinolin-6-yl)amino]-4,15,17-trimethyl-3,12-dioxo-13-oxa-4,11- diazatricyclo[14.2.2.16,10]henicosa-1-(18),6,8,10(21),16,19-hexaene-7-carboxamide; (2R,15R)-2-[(1-aminoisoquinolin-6-yl)amino]-4,15,17-trimethyl-7-(trifluoromethoxy)-13-oxa-4,11-diazatricyclo[14.2.2.16,10]-henicosa-1(18),6,8,10(21),16,19-hexaene-3,12-dione; (2R,15R)-2-[(1-aminoisoquinolin-6-yl)amino]-4,15,20-trimethyl-7-(1-methyl-1H-pyrazol-5-yl)-13-oxa-4,11-diazatricyclo-[14.2.2.16,10]henicosa-1(18),6,8,10(21),16,19-hexaene-3,12-dione; (2R,15R)-2-[(1-aminoisoquinolin-6-yl)amino]-7-(cyclopropanesulfonyl)-4,15,20-trimethyl-13-oxa-4,11-diazatricyclo[14.2.2.16,10]-henicosa-1(18),6,8,10(21),16,19-hexaene-3,12-dione; (2R,15R)-2-[(1-aminoisoquinolin-6-yl)amino]-N,N,4,15,17-pentamethyl-3,12-dioxo-13-oxa-4,11-diazatricyclo[14.2.2.16,10]-henicosa-1(18),6,8,10(21),16,19-hexaene-7-carboxamide; (2R,15R)-2-[(1-aminoisoquinolin-6-yl)amino]-N,N-diethyl-4,15,17-trimethyl-3,12-dioxo-13-oxa-4,11-diazatricyclo[14.2.2.16,10]-henicosa-1(18),6,8,10(21),16,19-hexaene-7-carboxamide; diethyl [(2R,15R)-2-[(1-aminoisoquinolin-6-yl)amino]-4,15,17-trimethyl-3,12-dioxo-13-oxa-4,11-diazatricyclo[14.2.2.16,10]henicosa-1(18),6,8,10(21),16,19-hexaen-7-yl]phosphonate; methyl (2R,15R)-2-[(1-aminoisoquinolin-6-yl)amino]-4,15,17-trimethyl-3,12-dioxo-13-oxa-4,11-diazatricyclo[14.2.2.16,10]henicosa-1(18),6,8,10(21),16,19-hexaene-7-carboxylate; [(2R,15R)-2-[(1-aminoisoquinolin-6-yl)amino]-4,15,20-trimethyl-3,12-dioxo-13-oxa-4,11-diazatricyclo[14.2.2.16,10]henicosa-1-(18),6,8,10(21),16,19-hexaen-7-yl](ethoxy)phosphinic acid
Ki: 0.00000016 mM for (2R,15R)-2-[(1-aminoisoquinolin-6-yl)amino]-7-(cyclopropanesulfonyl)-4,15,20-trimethyl-13-oxa-4,11-diazatricyclo[14.2.2.16,10]-henicosa-1(18),6,8,10(21),16,19-hexaene-3,12-dione (at pH 7.4 and 37°C); 0.00000023 mM for (2R,15R)-2-[(1-amino-7-fluoroisoquinolin-6-yl)amino]-7-(cyclopropanesulfonyl)-4,15,17-trimethyl-13-oxa-4,11-diazatricyclo-[14.2.2.16,10]henicosa-1(18),6,8,10(21),16,19-hexaene-3,12-dione (at pH 7.4 and 37°C); 0.00000028 mM for [(2R,15R)-2-[(1-aminoisoquinolin-6-yl)amino]-4,15,20-trimethyl-3,12-dioxo-13-oxa-4,11-diazatricyclo[14.2.2.16,10]henicosa-1-(18),6,8,10(21),16,19-hexaen-7-yl](ethoxy)phosphinic acid (at pH 7.4 and 37°C); 0.00000043 mM for (2R,15R)-2-[(1-amino-4-fluoroisoquinolin-6-yl)amino]-7-(cyclopropanesulfonyl)-4,15,17-trimethyl-13-oxa-4,11-diazatricyclo-[14.2.2.16,10]henicosa-1(18),6,8,10(21),16,19-hexaene-3,12-dione (at pH 7.4 and 37°C); 0.00000057 mM for (2R,15R)-2-[(1-aminoisoquinolin-6-yl)amino]-N,N-diethyl-4,15,17-trimethyl-3,12-dioxo-13-oxa-4,11-diazatricyclo[14.2.2.16,10]-henicosa-1(18),6,8,10(21),16,19-hexaene-7-carboxamide (at pH 7.4 and 37°C); 0.00000061 mM for diethyl [(2R,15R)-2-[(1-aminoisoquinolin-6-yl)amino]-4,15,17-trimethyl-3,12-dioxo-13-oxa-4,11-diazatricyclo[14.2.2.16,10]henicosa-1(18),6,8,10(21),16,19-hexaen-7-yl]phosphonate (at pH 7.4 and 37°C); 0.000001 mM for (2R,15R)-2-[(1-amino-8-fluoroisoquinolin-6-yl)amino]-7-(cyclopropanesulfonyl)-4,15,17- trimethyl-13-oxa-4,11-diazatricyclo-[14.2.2.16,10]henicosa-1(18),6,8,10(21),16,19-hexaene-3,12-dione (at pH 7.4 and 37°C); 0.0000022 mM for (2R,15R)-2-[(1-aminoisoquinolin-6-yl)amino]-4,15,20-trimethyl-7-(1-methyl-1H-pyrazol-5-yl)-13-oxa-4,11-diazatricyclo-[14.2.2.16,10]henicosa-1(18),6,8,10(21),16,19-hexaene-3,12-dione (at pH 7.4 and 37°C); 0.0000025 mM for (2R,15R)-2-[(1-aminoisoquinolin-6-yl)amino]-N,N,4,15,17-pentamethyl-3,12-dioxo-13-oxa-4,11-diazatricyclo[14.2.2.16,10]-henicosa-1(18),6,8,10(21),16,19-hexaene-7-carboxamide (at pH 7.4 and 37°C); 0.0000055 mM for (2R,15R)-2-[(1-aminoisoquinolin-6-yl)amino]-4,15,17-trimethyl-7-(trifluoromethoxy)-13-oxa-4,11-diazatricyclo[14.2.2.16,10]-henicosa-1(18),6,8,10(21),16,19-hexaene-3,12-dione (at pH 7.4 and 37°C); 0.0000087 mM for methyl (2R,15R)-2-[(1-aminoisoquinolin-6-yl)amino]-4,15,17-trimethyl-3,12-dioxo-13-oxa-4,11-diazatricyclo[14.2.2.16,10]henicosa-1(18),6,8,10(21),16,19-hexaene-7-carboxylate (at pH 7.4 and 37°C); 0.000015 mM for (2R,15R)-2-[(1-aminoisoquinolin-6-yl)amino]-4,15,17-trimethyl-3,12-dioxo-13-oxa-4,11- diazatricyclo[14.2.2.16,10]henicosa-1-(18),6,8,10(21),16,19-hexaene-7-carboxamide (at pH 7.4 and 37°C); 0.00002 mM for (2R,15R)-2-[(1-aminoisoquinolin-6-yl)amino]-4,15,17-trimethyl-13-oxa-4,11-diazatricyclo[14.2.2.16,10]henicosa-1(18),6,8,10-(21),16,19-hexaene-3,12-dione (at pH 7.4 and 37°C)
Names used: FVIIa

Rothmeier, A.S.; Versteeg, H.H.; Ruf, W. Factor VIIa-induced interaction with integrin controls the release of tissue factor on extracellular vesicles from endothelial cells (2019), J. Thromb. Haemost., 17, 627-634 .
Organisms: Homo sapiens
Natural substrates and products: Factor X + H2O -> Factor Xa + ?
Function: physiological function (factor VIIa-induced interaction with integrin controls the release of tissue factor on extracellular vesicles from endothelial cells. Intracellular trafficking controlled by factor FVIIa forcing interaction with integrin beta1 regulates tissue factor availability for release on procoagulant extracellular vesicles)
Source tissue: endothelial cell
Names used: FVIIa

Prasad, R.; Sen, P. Molecular determinants involved in differential behaviour between soluble tissue factor and full-length tissue factor towards factor VIIa (2017), Phys. Chem. Chem. Phys., 19, 22230-22242 .
Organisms: Homo sapiens
Natural substrates and products: factor IX + H2O -> factor IXa + ?; Factor X + H2O -> Factor Xa + ?
Activators (+): tissue factor (binding of tissue factor with factor FVIIa only partially enhances the enzyme's proteolytic activity. Soluble tissue factor has a lower binding capacity with the enzyme compared to membrane bound full-length tissue factor)
Localisation: membrane
Names used: FVIIa

Gajsiewicz, J.M.; Morrissey, J.H. Structure-function relationship of the interaction between tissue factor and factor VIIa (2015), Semin. Thromb. Hemost., 41, 682-690 .
Organisms: Homo sapiens
Natural substrates and products: Factor X + H2O -> Factor Xa + ?
Metals and ions: Ca2+ (the enzyme binds the phospholipid membrane in a Ca2+-dependent manner. Ca2+ ions are required for assembly and function of the tissue factor-enzyme complex)
Activators (+): tissue factor (tissue factor allosterically activates factor VIIa by several mechanisms such as active site positioning, spatial stabilization, and direct interactions with the substrate)
Localisation: membrane
Source tissue: blood plasma
Post-translational modification: glycoprotein
Subunits: x * 46000, calculated from amino acid sequence
Names used: factor VIIa; FVIIa

D'Alessandro, E.; Posma, J.J.N.; Spronk, H.M.H.; Ten Cate, H. Tissue factor ( Factor VIIa) in the heart and vasculature More than an envelope (2018), Thromb. Res., 168, 130-137 .
Organisms: Homo sapiens
Natural substrates and products: factor IX + H2O -> factor IXa + ?; Factor X + H2O -> Factor Xa + ?
Activators (+): tissue factor (tissue factor facilitates the activation of the enzyme)
Function: physiological function (tissue factor facilitates the activation of the enzyme thereby initiating the extrinsic coagulation pathway followed by the activation of factor X and thrombin formation. The enzyme functions in blood coagulation and maintenance of the hemostatic balance in the vasculature. The tissue factor:factor VIIa complex is one of the triggers of PAR-2 activation. The tissue factor:factorVIIa pathway is also implicated in the onset of cardiac fibrosis)
Localisation: membrane
Source tissue: blood vessel; heart
Names used: FVIIa